4,4'-diphenylmethane diisocyanate
Mus musculus, Comparative Toxicogenomics Database, MeSH C005969

4,4'-diphenylmethane diisocyanate results in increased expression of mRNA:
- Il10, Il13 (PMID 16940033)
- Nos2, Ppp3ca (PMID 31609387)
- Il4 (PMID 11708898)

4,4'-diphenylmethane diisocyanate results in increased expression of protein:
- Il2, Il4, Il4ra (PMID 22381623)

4,4'-diphenylmethane diisocyanate results in decreased expression of:
- Mir206, Mir381 (PMID 31609387)

Interactions in context:
- [[4,4'-diphenylmethane diisocyanate results in decreased expression of MIR206] which results in increased expression of PPP3CA mRNA] which results in increased expression of NOS2 mRNA (PMID 31609387)
- [[4,4'-diphenylmethane diisocyanate results in decreased expression of MIR381] which results in increased expression of PPP3CA mRNA] which results in increased expression of NOS2 mRNA (PMID 31609387)
